proline biosynthesis I

Organism: Homo sapiens
Source: HumanCyc 17.1

Reactions in order:
1. L-glutamate + ATP => ADP + L-glutamate-5-phosphate (EC 2.7.2.11; GLUTKIN-RXN)
   enzyme: γ-glutamyl kinase, encoded by ALDH18A1; located in mitochondrion; evidence: experimental, PMID 10037775, 8761662. Note: Formation of (S)-1-pyrroline-5-carboxylate (or L-glutamate 5-semialdehyde, which is in nonenzymatic equilibrium with it) from glutamate in humans is catalyzed by a single bifunctional enzyme with both γ-glutamyl kinase (EC 2.7.2.11) and γ-glutamyl phosphate reductase (EC 1.2.1.41) activities [PMID 8761662, 10037775], as is the case in plants [PMID 1384052]. This is in contrast to prokaryotes and lower eukaryotes such as Saccharomyces cerevisiae, in which these two reactions are catalyzed by two different enzymes [PMID 6933554]. This bifunctional enzyme exists in two forms, with the longer form (HsP5CS.long) containing two more amino acids than the short form (HsP5CS.short), a result of alternative splicing [PMID 10037775]. The combined enzymatic activity of this enzyme has been named (S)-1-pyrroline-5-carboxylate synthase, or P5CS for short. The two forms are found in many tissues, in a ratio of about 1:4 (short to long). The enzyme shows the highest expression in pancreas, ovary, testis, and kidney, followed by colon, small intestine, placenta, heart and skeletal muscle. Both forms were able to complement mutations in yeast in both functions. The short form was sensitive to inhibition by ornithine, while the long form was not [PMID 10037775]. The phenotypic features of deficiency of P5CS include joint hyperlaxity, skin hyperelasticity, cataract and mental retardation with hyperammonemia and low plasma levels of proline, citrulline and ornithine [PMID 8761662, 15517380].
2. H+ + L-glutamate-5-phosphate + NADPH => phosphate + L-glutamate γ-semialdehyde + NADP+ (EC 1.2.1.41; GLUTSEMIALDEHYDROG-RXN)
   enzyme: Gamma-glutamyl phosphate reductase, encoded by ALDH18A1; located in mitochondrion; evidence: PMID 8921385, 10037775, 8761662. Note: Formation of (S)-1-pyrroline-5-carboxylate (or L-glutamate 5-semialdehyde, which is in nonenzymatic equilibrium with it) from glutamate in humans is catalyzed by a single bifunctional enzyme with both γ-glutamyl kinase (EC 2.7.2.11) and γ-glutamyl phosphate reductase (EC 1.2.1.41) activities [PMID 8761662, 10037775], as is the case in plants [PMID 1384052]. This is in contrast to prokaryotes and lower eukaryotes such as Saccharomyces cerevisiae, in which these two reactions are catalyzed by two different enzymes [PMID 6933554]. This bifunctional enzyme exists in two forms, with the longer form (HsP5CS.long) containing two more amino acids than the short form (HsP5CS.short), a result of alternative splicing [PMID 10037775]. The combined enzymatic activity of this enzyme has been named (S)-1-pyrroline-5-carboxylate synthase, or P5CS for short. The two forms are found in many tissues, in a ratio of about 1:4 (short to long). The enzyme shows the highest expression in pancreas, ovary, testis, and kidney, followed by colon, small intestine, placenta, heart and skeletal muscle. Both forms were able to complement mutations in yeast in both functions. The short form was sensitive to inhibition by ornithine, while the long form was not [PMID 10037775]. The phenotypic features of deficiency of P5CS include joint hyperlaxity, skin hyperelasticity, cataract and mental retardation with hyperammonemia and low plasma levels of proline, citrulline and ornithine [PMID 8761662, 15517380].
3. L-glutamate γ-semialdehyde <=> H2O + H+ + (S)-1-pyrroline-5-carboxylate (SPONTPRO-RXN)
   no enzyme is linked to this step in the database
4. NAD(P)H + 2 H+ + (S)-1-pyrroline-5-carboxylate => NAD(P)+ + L-proline (EC 1.5.1.2; PYRROLINECARBREDUCT-RXN)
   enzyme: pyrroline-5-carboxylate reductase, encoded by PYCR1; inhibited by NADP+ (competitive); evidence: experimental, PMID 2722838. Note: The enzyme can accept both NADH and NADPH, but its affinity to NADPH is 15-fold higher than its affinity to NADH. In addition, its affinity to (S)-1-pyrroline-5-carboxylate is 5-10 fold higher when NADPH is the cofactor than when NADH is the cofactor. Paradoxically, the reaction rate is about 10 fold faster when NADH is used. The Km values provided are for the enzyme with an NADPH cofactor. NADP+ inhibits the enzyme by competing with the nucleotide cofactor [PMID 2722838]. Pyrroline-5-carboxylate reductase 1 cayalyzes the NAD(P)H-dependent reduction of (S)-1-pyrroline-5-carboxylate to L-proline. While this is the final step in proline synthesis (see proline biosynthesis I), the reaction may have additional roles: The oxidation of NADPH alters the NADP+/NADPH ratio in the cell, relieving the inhibition of glucose-6-phosphate dehydrogenase, thus stimulating the pentose phosphate shunt (see pentose phosphate pathway (oxidative branch), and increasing 5-phospho-α-D-ribose 1-diphosphate levels which in turn enhances the formation of nucleotides. In addition, (S)-1-pyrroline-5-carboxylate and L-proline can also act as a redox couple, since pyrroline-5-carboxylate reductase is a cytosolic enzyme, while mitochondrial proline dehydrogenase 1, the enzyme that catalyzes the reverse reaction, is mitochondrial. Thus (S)-1-pyrroline-5-carboxylate and L-proline can function as carriers of reducing potential into and oxidizing potential out of the mitochondria [PMID 2722838].
   enzyme: pyrroline 5-carboxylate reductase isoform, encoded by PYCR2
   enzyme: Pyrroline-5-carboxylate reductase 1, mitochondrial, encoded by PYCR1
   enzyme: Pyrroline-5-carboxylate reductase 3, encoded by PYCR3

Genes (4): ALDH18A1, PYCR1, PYCR2, PYCR3

Identifier: PROSYN-PWY
Pathway class: L-proline Biosynthesis
Evidence: computational, experimental
References: PMID 2722838
